Regulated entity: 1-O-acyl-sn-glycero-3-phosphocholine
Type: chemical
Organism: Homo sapiens
Identifier: CHEBI:58168

Curated causal relations that act on it:
1. 1,2-diacyl-sn-glycero-3-phosphocholine (chemical) up-regulates the quantity of 1-O-acyl-sn-glycero-3-phosphocholine (chemical) as its precursor.
  Evidence (PMID 21498505; Homo sapiens): Plasma-derived fatty acids are esterified to acyl-CoA by acyl-CoA synthetases and transferred to lysophospholipids by acyl-CoA:lysophospholipid acyltransferases. We report the characterization of three lysophosphatidylcholine (lysoPC) acyltransferases (LPCATs), products of the AYTL1, -2, and -3 genes.
2. LPCAT1 (Lysophosphatidylcholine acyltransferase 1) down-regulates the quantity of 1-O-acyl-sn-glycero-3-phosphocholine (chemical) by chemical modification.
  Evidence (PMID 21498505; Homo sapiens): Plasma-derived fatty acids are esterified to acyl-CoA by acyl-CoA synthetases and transferred to lysophospholipids by acyl-CoA:lysophospholipid acyltransferases. We report the characterization of three lysophosphatidylcholine (lysoPC) acyltransferases (LPCATs), products of the AYTL1, -2, and -3 genes.
3. LPCAT2 (Lysophosphatidylcholine acyltransferase 2) down-regulates the quantity of 1-O-acyl-sn-glycero-3-phosphocholine (chemical) by chemical modification.
  Evidence (PMID 21498505; Homo sapiens): Plasma-derived fatty acids are esterified to acyl-CoA by acyl-CoA synthetases and transferred to lysophospholipids by acyl-CoA:lysophospholipid acyltransferases. We report the characterization of three lysophosphatidylcholine (lysoPC) acyltransferases (LPCATs), products of the AYTL1, -2, and -3 genes.
4. LPCAT4 (Lysophospholipid acyltransferase LPCAT4) down-regulates the quantity of 1-O-acyl-sn-glycero-3-phosphocholine (chemical) by chemical modification.
  Evidence (PMID 21498505; Homo sapiens): Plasma-derived fatty acids are esterified to acyl-CoA by acyl-CoA synthetases and transferred to lysophospholipids by acyl-CoA:lysophospholipid acyltransferases. We report the characterization of three lysophosphatidylcholine (lysoPC) acyltransferases (LPCATs), products of the AYTL1, -2, and -3 genes.